RHEA:64460: acetyl phosphate + L-lysyl-[protein] = N(6)-acetyl-L-lysyl-[protein] + phosphate + H(+)

Left side:
- acetyl phosphate [acetyl phosphate(2−)]: CHEBI:22191; formula C2H3O5P, charge -2; SMILES CC(=O)OP(=O)([O-])[O-]
- L-lysyl-[protein]: GENERIC:9752; reactive part L-lysine residue (CHEBI:29969)
Right side:
- N(6)-acetyl-L-lysyl-[protein]: GENERIC:10731; reactive part N(6)-acetyl-L-lysine residue (CHEBI:61930)
- phosphate [hydrogenphosphate]: CHEBI:43474; formula HO4P, charge -2; SMILES O=P([O-])([O-])O
- H(+) [hydron]: CHEBI:15378; formula H, charge 1; SMILES [H+]
Reaction SMILES (left to right): CC(=O)OP(=O)([O-])[O-].*N[C@@H](CCCC[NH3+])C(*)=O>>*N[C@@H](CCCCNC(C)=O)C(*)=O.O=P([O-])([O-])O.[H+]
Status: approved, chemically balanced.
Comment: This reaction can occur spontaneously

Literature: PMID:23830618, PMID:26264774, PMID:31354686, PMID:23870140
